asparagine synthetase B (Asparagine synthetase [glutamine-hydrolyzing] 1, ASN1, UniProt P49089)

Organism: Saccharomyces cerevisiae S288C
EC: 6.3.5.4
Copies in the complex: 2

Reactions catalysed:
L-Aspartic acid + Water + Adenosine triphosphate + L-Glutamine => L-Asparagine + Hydrogen Ion + Adenosine monophosphate + L-Glutamic acid + Pyrophosphate
L-Aspartic acid + Adenosine triphosphate + Ammonium => L-Asparagine + Adenosine monophosphate + Pyrophosphate + Hydrogen Ion